Reaction: H2O + UTP <-> Diphosphate + UMP (SABIO-RK)

Leishmania major: dUTP diphosphatase (EC 3.6.1.23), O15826. Source: Kinetic properties and inhibition of the dimeric dUTPase-dUDPase from Leishmania major (PMID 11420444).
  - H2O + UTP => Diphosphate + UMP; rate law Michaelis-Menten; pH 8, 25 °C; Km(UTP) 0 to 0.0025 M, concentration(unknown compound) 3e-07 M, concentration(UTP) 5e-07 to 0.0005 M, kcat 0 to 0.5 ± 0.5 s^-1, kcat/Km(UTP) 0 to 200 ± 2000 M^-1 s^-1
Mus musculus: nucleoside-triphosphate diphosphatase (EC 3.6.1.9), Enpp1 (P06802). Source: Crystal structure of Enpp1, an extracellular glycoprotein involved in bone mineralization and insulin signaling (PMID 23027977).
  - UTP + H2O => Diphosphate + UMP; recombinant; pH 9, 37 °C; kcat 200 s^-1, concentration(UTP) 0 to 0.005 M, Km(UTP) 0.0043 M
Mycobacterium smegmatis: ATP diphosphatase (EC 3.6.1.8).
  - H2O + UTP => UMP + Diphosphate; rate law Michaelis-Menten; recombinant; pH 9.6, 37 °C; Vmax 2.5e-05 ± 1.667e-06 mol s^-1 g^-1, kcat 0.8833 ± 0.08333 s^-1, concentration(unknown compound) 0.05 mg/ml, concentration(Mg2+) 0.005 M, concentration(UTP) 0.0001 to 0.002 M, Km(UTP) 0.0016 ± 0.0003 M, kcat/Km(UTP) 550 M^-1 s^-1
Mycobacterium tuberculosis: ATP diphosphatase (EC 3.6.1.8).
  - H2O + UTP => Diphosphate + UMP; rate law Michaelis-Menten; recombinant; pH 9.6, 37 °C; kcat 0.28 ± 0.025 s^-1, kcat/Km(UTP) 433.3 M^-1 s^-1, concentration(unknown compound) 0.05 mg/ml, concentration(UTP) 0.0001 to 0.002 M, Vmax 8.333e-06 ± 6.667e-07 mol s^-1 g^-1, Km(UTP) 0.0006 ± 0.0002 M, concentration(Mg2+) 0.005 M
Rattus norvegicus: nucleoside-triphosphate diphosphatase (EC 3.6.1.9).
  - H2O + UTP => Diphosphate + UMP; rate law Michaelis-Menten; pH 8.9, 25 °C; concentration(unknown compound) 0.00016 mg/ml, Vmax 0.0003667 mol s^-1 g^-1, Km(UTP) 0.00033 M